Organism: Streptococcus equi subsp. equi 4047
EC: 2.2.1.2
Specific function: Transaldolase is important for the balance of metabolites in the pentose-phosphate pathway.
Domains: Transaldolase (PF00923)

Pathways
Biosynthesis of amino acids (map01230); Biosynthesis of secondary metabolites (map01110); Carbon metabolism (map01200); Microbial metabolism in diverse environments (map01120); pentose phosphate pathway

Associated metabolites
D-Erythrose

Gene Ontology
Biological process: pentose-phosphate shunt; carbohydrate metabolic process
Cellular component: cytoplasm
Molecular function: sedoheptulose-7-phosphate:D-glyceraldehyde-3-phosphate glyceronetransferase activity; aldehyde-lyase activity

References
PMID 19325880

Protein: Probable transaldolase (gene TAL, UniProt C0M7L5, HMDBP12829)